# RNA-binding protein 33
KEGG ortholog K25078
Symbol: RBM33

Functional classification
KEGG Orthology (KO) > Brite Hierarchies > Protein families: signaling and cellular processes > Domain-containing proteins not elsewhere classified
Domain-containing proteins not elsewhere classified > Other domain-containing proteins > RRM domain-containing proteins

Genes in model organisms
Homo sapiens (human): RBM33
Mus musculus (house mouse): Rbm33
Rattus norvegicus (rat): Rbm33
Danio rerio (zebrafish): rbm33a
